pheophorbidase
Rhea reaction RHEA:32483

Enzyme classification: EC 3.1.1.82, pheophorbidase
Equation: pheophorbide a + H2O + H(+) = pyropheophorbide a + methanol + CO2
Left side:
- pheophorbide a [pheophorbide a(2−)]: CHEBI:58687; formula C35H34N4O5, charge -2; SMILES C=Cc1c(C)c2cc3nc(c4c5[nH]c(cc6nc(cc1[nH]2)C(C)=C6CC)c(C)c5C(=O)[C-]4C(=O)OC)[C@@H](CCC(=O)[O-])[C@@H]3C
- H2O [water]: CHEBI:15377; formula H2O, charge 0; SMILES O
- H(+) [hydron]: CHEBI:15378; formula H, charge 1; SMILES [H+]
Right side:
- pyropheophorbide a [pyropheophorbide a anion]: CHEBI:58742; formula C33H33N4O3, charge -1; SMILES C=Cc1c(C)c2cc3nc(c4c5[nH]c(cc6nc(cc1[nH]2)C(C)=C6CC)c(C)c5C(=O)C4)[C@@H](CCC(=O)[O-])[C@@H]3C
- methanol: CHEBI:17790; formula CH4O, charge 0; SMILES CO
- CO2 [carbon dioxide]: CHEBI:16526; formula CO2, charge 0; SMILES O=C=O
Reaction SMILES (left to right): C=CC1=C(C)/C2=C/C3=N/C(=C4\C5=C(C(=O)[C-]4C(=O)OC)/C(C)=C(/C=C4\N=C(/C=C/1N2)C(C)=C4CC)N5)[C@@H](CCC(=O)[O-])[C@@H]3C.[H]O[H].[H+]>>C=CC1=C(C)/C2=C/C3=N/C(=C4/CC(=O)C5=C4NC(=C\5C)/C=C4\N=C(/C=C/1N2)C(C)=C4CC)[C@@H](CCC(=O)[O-])[C@@H]3C.CO.O=C=O
Status: approved, chemically balanced.
Gene Ontology function: GO:0035560 pheophorbidase activity
Cross-references: MetaCyc 3.1.1.82-RXN; KEGG R08974
Comment: Multi-step reaction: RHEA:24776 and RHEA:24780

Enzymes curated in Swiss-Prot (1 proteins, 1 organisms):
- Raphanus sativus (Radish) (Raphanus raphanistrum var. sativus): PPD, Pheophorbidase (Q2V0W1; experimental; PMID:16228561, PMID:16384908, PMID:18846292)

Literature: PMID:16669755, PMID:18846292, PMID:16384908, PMID:16228561
